AGPAT4 (Homo sapiens): relations recorded in HumanCyc
The pairs below are inferred automatically from reactions and complexes. Any citations are for those, not for the pair itself.

AGPAT4 catalyses a step that follows the step catalysed by AGK; ENPP2 [PMID 14998370].
AGPAT4 catalyses a step that precedes the step catalysed by AACS [PMID 7061490, 9212163, 9461603, 10843999, 12623130, 15367102 and 10 more]; ABHD14B [PMID 31478652]; ACAA1 [PMID 6766863, 11330072]; ACAA2 [PMID 18371312]; ACAT1 [PMID 5725512, 17371050]; ACAT2 [PMID 15733928]; ACLY [PMID 1371749, 2295639, 9212163, 9461603, 15367102, 16495223 and 14 more]; ACSBG1 [PMID 9212163, 9461603, 10954726, 12975357, 15367102, 16371355 and 8 more]; ACSBG2 [PMID 9212163, 9461603, 10954726, 12975357, 15367102, 16371355 and 10 more]; ACSF3 [PMID 21846720]; ACSL1 [PMID 1531127, 9212163, 9461603, 10548543, 15292367, 15367102 and 10 more]; ACSL3 [PMID 1531127, 9212163, 9461603, 10548543, 11889465, 12525535 and 14 more]; ACSL6 [PMID 9212163, 9461603, 10548543, 15367102, 15655248, 16495223 and 9 more]; ACSM1 [PMID 10434065, 11470804]; ACSM3; ACSM4; ACSM5; ACSM6; ACSS1; ACSS2 [PMID 9212163, 9461603, 10843999, 12623130, 15367102, 16495223 and 7 more]; ACSS3; ALDH1B1; ALDH3A1 [PMID 6884990, 12810727]; ALDH3B1 [PMID 6884990, 12810727]; ALDH3B2 [PMID 6884990, 12810727].
AGPAT4 catalyses a step that precedes the step catalysed by ALDH6A1 [PMID 1527093, 10947204]; BCKDHA [PMID 2365818, 3718468, 9621512]; BCKDHB [PMID 2365818, 3718468, 9621512]; CPT1A [PMID 44, 3955080, 6361812, 7551818, 7977144, 8132483 and 32 more]; CPT1B [PMID 44, 3955080, 6361812, 7551818, 7977144, 8132483 and 32 more]; CPT1C [PMID 44, 3955080, 6361812, 7551818, 7977144, 8132483 and 31 more]; CPT2 [PMID 44, 1528846, 3955080, 6361812, 7551818, 7977144 and 32 more]; DBT [PMID 2365818, 3718468, 9621512]; DHTKD1 [PMID 23141293]; DLD [PMID 2365818, 3718468, 9621512]; HADHB [PMID 7639525]; SCP2 [PMID 10706581]; SLC27A2 [PMID 9212163, 9461603, 10198260, 10479480, 10749848, 11591435 and 16 more]; SLC27A4 [PMID 9, 2009, 10518211, 12856180, 15653672, 16357361 and 4 more]; SLC27A5 [PMID 9212163, 9461603, 10479480, 10749848, 11980911, 15367102 and 12 more].